# 5,6alpha-Epoxy-5alpha-cholestane + H2O <=> 5alpha-Cholestan-5alpha,6beta-diol
KEGG reaction R04794

## Equation
5,6alpha-Epoxy-5alpha-cholestane + H2O <=> 5alpha-Cholestan-5alpha,6beta-diol

## Compounds
  H2O (C00001, H2O)
  5,6alpha-Epoxy-5alpha-cholestane (C05423, C27H46O)
  5alpha-Cholestan-5alpha,6beta-diol (C05424, C27H48O2)

## Substrate-product pairs
  5,6alpha-Epoxy-5alpha-cholestane / 5alpha-Cholestan-5alpha,6beta-diol (RC01473)

## Enzymes
  (EC 3.3.2.-)
